Pathway: gluconeogenesis
Organism: Cereibacter sphaeroides (strain ATCC 17029 / ATH 2.4.9) (Rhodobacter sphaeroides)

Class: Carbohydrate biosynthesis

Member: Phosphoenolpyruvate carboxykinase (ATP), gene pckA (Rsph17029_0313), UniProt A3PGG3, EC 4.1.1.49
  oxaloacetate + ATP = phosphoenolpyruvate + ADP + CO2 [RHEA:18617]
  Cofactors: Mn(2+)
  Location: Cytoplasm
  Function: Involved in the gluconeogenesis. Catalyzes the conversion of oxaloacetate (OAA) to phosphoenolpyruvate (PEP) through direct phosphoryl transfer between the nucleoside triphosphate and OAA.
  Evidence for the pathway: by sequence model
Member: Glucose-6-phosphate isomerase, gene pgi (Rsph17029_1394), UniProt A3PJI8, EC 5.3.1.9
  alpha-D-glucose 6-phosphate = beta-D-fructose 6-phosphate [RHEA:11816]
  Location: Cytoplasm
  Evidence for the pathway: by sequence model
